EC 3.4.21.35: tissue kallikrein

Reaction catalysed:
- Preferential cleavage of Arg-|-Xaa bonds in small molecule substrates. Highly selective action to release kallidin (lysyl-bradykinin) from kininogen involves hydrolysis of Met-|-Xaa or Leu-|-Xaa
Other names: glandular kallikrein; kininogenin
Comments:
- Formed from tissue prokallikrein by activation with trypsin.
- A large number of tissue kallikrein-related sequences have been reported for rats and mice, though fewer seem to exist in other mammals.
- The few that have been isolated and tested on substrates include mouse EC 3.4.21.54, submandibular proteinase a, epidermal growth-factor-binding protein, nerve growth factor gamma-subunit, rat tonin, submaxillary proteinases A and B, T-kininogenase, kallikreins K7 and K8.
- The rat enzyme is unusual in liberating bradykinin directly from autologous kininogens by cleavage at two Arg-|-Xaa bonds.
- Belongs to peptidase family S1.
- Formerly EC 3.4.21.8.
Class: Hydrolases (EC 3.-.-.-) > Acting on peptide bonds (peptidases) (EC 3.4.-.-) > Serine endopeptidases (EC 3.4.21.-)
Cofactors recorded on its proteins: Zn(2+) (2)

Swiss-Prot proteins (29 in 10 organisms):
- Canis lupus familiaris (Dog) (Canis familiaris): P09582
- Cavia porcellus (Guinea pig): P12322, P12323
- Equus caballus (Horse): KLK1E2 (Q6H321)
- Homo sapiens (Human): KLK1 (P06870), KLK2 (P20151)
- Macaca fascicularis (Crab-eating macaque) (Cynomolgus monkey): KLK1 (Q07276)
- Mastomys natalensis (African soft-furred rat) (Praomys natalensis): P32824
- Mus musculus (Mouse): Klk1b11 (P15946), Klk1b21 (Q61759), Klk1b22 (P15948), Klk1b24 (Q61754), Klk1b26 (P36369), Klk1b1 (P00755), Klk1b3 (P00756), Klk1b5 (P15945), Klk1b8 (P07628), Klk1b9 (P15949), Klk1 (P15947)
- Papio hamadryas (Hamadryas baboon): KLK1 (Q28773)
- Rattus norvegicus (Rat): Klk10 (P36375), Klk12 (P36376), Ngfg (P00758), Klk2 (P00759), Klk3 (P15950), Klk6 (P36374), Klk7 (P36373), Klk9 (P07647)
- Sus scrofa (Pig): P00752
